Protein-C (cpd27928) in ModelSEED biochemistry

Synonyms: a protein C

MetaCyc Protein-C

Consumed in:
- Protein-C <=> Activated-Protein-C (rxn21127, EC 3.4.24.58)
- H2O + Protein-C <=> (nothing) (rxn48237)